A compound

Properties:
Formula: C17H28N4O15P2
Exact mass: 590.1026
Mol weight: 590.37

Reactions:
this compound + Acetyl-CoA <=> UDP-2,4-diacetamido-2,4,6-trideoxy-beta-L-idose + CoA (R12561, EC 2.3.1.-)
UDP-2-acetamido-2,6-dideoxy-beta-L-arabino-hexos-4-ulose + L-Glutamate <=> this compound + 2-Oxoglutarate (R12606, EC 2.6.1.-)

Pathways:
O-Antigen nucleotide sugar biosynthesis (map00541)
Metabolic pathways (map01100)
Biosynthesis of nucleotide sugars (map01250)

Modules:
CMP-8eLeg5Ac7Ac biosynthesis, UDP-GlcNAc => CMP-8eLeg5Ac7Ac (M01008)

This compound is UDP-4-amino-4,6-dideoxy-N-acetyl-beta-L-idosamine.
KEGG compound C22276
Also called: UDP-2-acetamido-4-amino-2,4,6-trideoxy-beta-L-idose
